Candidate Homo sapiens genes, from OCR of the figure and alias matching: CARD6, CASP8, NOD1, TRIP6, TRAF6, CCL2, TAB1, CARD9, NOD2, TAB2, TAB3, ERBIN, CASP1, CASP5, PSTPIP1, IL1B

Caption: The NOD-like receptor signaling pathway from KEGG shown with drugs, targets and known mechanism of action (→ denotes activation, ---> and ---> denote indirect effect and — denotes binding/association).
Paper: Protein Biomarker Druggability Profiling. Subramani Mani, et al. J Biomed Inform. 2017 Feb;66:241-247. PMC6286812, F2
Pathway figure: NOD-like receptor signaling pathway from KEGG shown with drugs, targets and known mechanism of action (→ denotes activation, ---> and ---> denote indirect effect and — denotes binding/association)
